Organism: Homo sapiens
Location: Cell membrane; Membrane; Multi-pass membrane protein; Multi-pass membrane protein
General function: Involved in neurotransmitter:sodium symporter activity
Specific function: Terminates the action of GABA by its high affinity sodium-dependent reuptake into presynaptic terminals.
Domains: SNF (PF00209)

Pathways:
GABAergic synapse (map04727)

Associated metabolites:
Sodium; Tiagabine (PMID 11752352, 16420077, 18007567, 16377242, 20512624, 17069932)

Gene Ontology:
Biological process: positive regulation of gamma-aminobutyric acid secretion; response to purine-containing compound; transmembrane transport; response to sucrose stimulus; protein homooligomerization; response to estradiol stimulus; response to calcium ion; neurotransmitter secretion; response to toxin; response to cocaine; learning; response to lead ion; gamma-aminobutyric acid import; negative regulation of synaptic transmission, GABAergic
Cellular component: cell surface; integral to plasma membrane; axon; plasma membrane; integral to membrane
Component: integral to plasma membrane; integral to membrane; membrane; membrane part; cell part; intrinsic to membrane
Function: neurotransmitter transporter activity; organic acid:sodium symporter activity; sodium:amino acid symporter activity; gamma-aminobutyric acid:sodium symporter activity; neurotransmitter:sodium symporter activity; transporter activity; transmembrane transporter activity; substrate-specific transmembrane transporter activity; organic acid transmembrane transporter activity
Molecular function: gamma-aminobutyric acid:sodium symporter activity; neurotransmitter:sodium symporter activity
Process: neurotransmitter transport; transport; establishment of localization

References:
PMID 15489334, PMID 16641997, PMID 2387399

Protein: Sodium- and chloride-dependent GABA transporter 1 (gene SLC6A1, UniProt P30531, HMDBP02813, locus 3p25.3); also called GAT-1, Solute carrier family 6 member 1